Curated lipid reactions of one Saccharomyces cerevisiae S288c enzyme (SwissLipids):

- H2O + 1,2-diacyl-sn-glycero-3-phosphocholine => choline + H+ + 1,2-diacyl-sn-glycero-3-phosphate [RHEA:14446]

Name of this entry: SPO14 (Phospholipase D1, P36126), Saccharomyces cerevisiae S288c.